A compound

[Properties]
- Formula: C16H24O9
- Exact mass: 360.1420
- Mol weight: 360.36

[Reactions]
- this compound + [Reduced NADPH---hemoprotein reductase] + Oxygen <=> Loganate + [Oxidized NADPH---hemoprotein reductase] + H2O (R05832, EC 1.14.14.85)
- UDP-glucose + 7-Deoxyloganetate <=> UDP + this compound (R10834, EC 2.4.1.323)

[Pathways]
- Monoterpenoid biosynthesis (map00902)
- Biosynthesis of secondary metabolites (map01110)

[Classification]
- Lipids > PR  Prenol lipids > PR01 Isoprenoids > PR0102 C10 isoprenoids (monoterpenes) > PR010207 Iridoid, 10-alkyliridoid and secoiridoid monoterpenoids
- Phytochemical compounds > Terpenoids > Monoterpenoids (C10) > Iridoids
- Glycosides > O-glycosides > Iridoid glycosides

Name of this compound: 7-Deoxyloganate
KEGG compound C11636

[Cross-references]
- PubChem: 13801
- ChEBI: 2260
- KNApSAcK: C00036651
- NIKKAJI: J617.358F
